Fe(III)-[cytochrome c2] (cpd41992) in ModelSEED biochemistry

Consumed in:
- NADPH + 2 Fe(III)-[cytochrome c2] <=> NADP + H+ + 2 Fe(II)-[cytochrome c2] (rxn48969)
- H2O + Methyl sulfide + 2 Fe(III)-[cytochrome c2] <=> 2 H+ + DMSO + 2 Fe(II)-[cytochrome c2] (rxn49936)